EED (embryonic ectoderm development)
Signalling relations curated in SPIKE. Organism: Homo sapiens.

Member of: PRC2-Ezh1 (complex); PRC2 (complex)
Upstream: E2F4 inhibits (-) EED by transcription regulation. Generated from Curie catalysis cre1117 and reaction () [Calzone 2008, PMID 18319725]
Upstream: E2F1 activates (+) EED by transcription regulation. Generated from Curie catalysis cre943 and reaction (re943) [Bracken 2003, PMID 14532106] [Calzone 2008, PMID 18319725]
Upstream: E2F2 activates (+) EED by transcription regulation. Generated from Curie catalysis cre1032 and reaction () [Bracken 2003, PMID 14532106] [Calzone 2008, PMID 18319725]
Upstream: E2F3 activates (+) EED by transcription regulation. Generated from Curie catalysis cre1064 and reaction () [Bracken 2003, PMID 14532106] [Calzone 2008, PMID 18319725]
Interacts with: DNMT3A (Y2H) [PMID 17145710]; DNMT3B (Y2H) [PMID 17145710]; TGS1 (IP) [PMID 16713569]; DNMT1 (Y2H) [PMID 17145710]; DDB1 (Y2H) [PMID 17145710]; CUL4A (Y2H) [PMID 17145710]; HDAC2 (Y2H) [PMID 17145710]; HDAC1 (Y2H) [PMID 17145710]